F-box only protein 11 (gene FBXO11, UniProt Q86XK2, HMDBP14545); also called Protein arginine N-methyltransferase 9, Vitiligo-associated protein 1, VIT-1

Organism: Homo sapiens
Specific function: Substrate recognition component of a SCF (SKP1-CUL1-F-box protein) E3 ubiquitin-protein ligase complex which mediates the ubiquitination and subsequent proteasomal degradation of target proteins, such as DTL/CDT2, BCL6 and PRDM1/BLIMP1. The SCF(FBXO11) complex mediates ubiquitination and degradation of BCL6, thereby playing a role in the germinal center B-cells terminal differentiation toward memory B-cells and plasma cells. The SCF(FBXO11) complex also mediates ubiquitination and degradation of DTL, an important step for the regulation of TGF-beta signaling, cell migration and the timing of the cell-cycle progression and exit. Binds to and neddylates phosphorylated p53/TP53, inhibiting its transcriptional activity. SCF(FBXO11) does not seem to direct ubiquitination of p53/TP53.
Domains: zf-UBR (PF02207), F-box-like (PF12937), Beta_helix (PF13229), NosD (PF05048)

Pathways:
protein ubiquitination

Associated metabolites:
TGF-beta

Gene Ontology:
Biological process: regulation of apoptotic process; cellular protein modification process; post-translational protein modification; sensory perception of sound; protein ubiquitination; protein polyubiquitination; ubiquitin-dependent protein catabolic process
Cellular component: cytosol; cytoplasm; nucleus; nucleolus; nucleoplasm; chromosome; ubiquitin ligase complex
Molecular function: zinc ion binding; ubiquitin-protein ligase activity; protein-arginine N-methyltransferase activity

References:
PMID 14702039, PMID 15815621, PMID 15489334, PMID 17974005, PMID 10531037, PMID 10531035, PMID 23186163, PMID 23478445, PMID 17098746, PMID 11775060, PMID 16487488, PMID 23892434, PMID 23478441, PMID 24613396, PMID 24968003, PMID 27620904, PMID 30057029, PMID 29796876, PMID 28097321